7-benzylidenenaltrexone
Homo sapiens, Comparative Toxicogenomics Database, MeSH C077358

Interactions in context:
- [7-benzylidenenaltrexone binds to and results in decreased activity of OPRM1 protein] which affects the localization of Guanosine 5'-O-(3-Thiotriphosphate) (PMID 11413242)
- [7-benzylidenenaltrexone binds to and results in decreased activity of OPRM1 protein] which results in increased expression of Cyclic AMP (PMID 11413242)
